Myelin-derived neurite growth inhibitors, their receptors, and intracellular signaling pathway
Inhibition of Nogo-66 Receptor 1 Enhances Recovery of Cognitive Function after Traumatic Brain Injury in Mice. Jing Tong, et al. J Neurotrauma. 2013 Feb 15;30(4):247-258. PMC3579383, F1

Myelin-derived neurite growth inhibitors, their receptors, and intracellular signaling pathway. Oligodendrocyte-expressed Nogo, myelin-associated glycoprotein (MAG), and oligodendrocyte-myelin glycoprotein (OMgp) all bind to glycosyl phosphatidylinositol-linked protein NgR1, which recruits co-receptor p75NTR and leucine-rich repeat and immunoglobulin domain-containing Nogo receptor-interacting protein (LINGO)-1 to form a receptor complex to transduce the inhibitory signals in neurons.

Possible Homo sapiens genes, matched automatically to the figure's text: MAG, LINGO1, RHOA
